Relations of Homo sapiens OR2J2 in Comparative Toxicogenomics Database, through Pathway Commons
Gene-to-gene relations here were derived automatically, often by joining two papers through a shared chemical. They need not mean that one gene acts on the other.

OR2J2 is affected by 2-palmitoylglycerol [PMID 37199045]; Arsenic [PMID 25304211]; CGP 52608 [PMID 28238834]; benzo[a]pyrene [PMID 27901495]; paracetamol [PMID 26690555]; permethrin [PMID 37047231].
OR2J2 is in a complex with RORA.